D-glucitol 6-phosphate (Saccharomyces cerevisiae): relations recorded in KEGG
These relations were computed from reaction records, so a cited paper may support only one of the underlying steps.

D-glucitol 6-phosphate is produced from L-sorbose 1-phosphate.
D-glucitol 6-phosphate is used to produce L-sorbose 1-phosphate.